Reaction: H2O + alpha-2-3-Sialosylparagloboside <-> N-Acetylneuraminate + asialo-Sialosylparagloboside (SABIO-RK)
MetaNetX Reaction: MNXR132196

Homo sapiens: exo-alpha-sialidase (EC 3.2.1.18), NEU2 (Q9Y3R4). Source: Properties of recombinant human cytosolic sialidase HsNEU2. The enzyme hydrolyzes monomerically dispersed GM1 ganglioside molecules (PMID 14613940).
  - H2O + alpha-2-3-Sialosylparagloboside => N-Acetylneuraminate + asialo-Sialosylparagloboside; rate law Michaelis-Menten; recombinant; pH 5.6, 37 °C; Km(alpha-2-3-Sialosylparagloboside) 0.00043 M, concentration(unknown compound) 0.0002 mg/ml, Vmax 0.00175 mol s^-1 g^-1
  - alpha-2-3-Sialosylparagloboside + H2O => asialo-Sialosylparagloboside + N-Acetylneuraminate; rate law Michaelis-Menten; recombinant; pH 7, 37 °C; concentration(unknown compound) 0.0015 mg/ml, Km(alpha-2-3-Sialosylparagloboside) 0.00043 M, Vmax 0.0002037 mol s^-1 g^-1
  - alpha-2-3-Sialosylparagloboside + H2O => N-Acetylneuraminate + asialo-Sialosylparagloboside; rate law Michaelis-Menten; recombinant; pH 5.6, 37 °C; Vmax 0.004217 mol s^-1 g^-1, concentration(unknown compound) 0.0002 mg/ml, Km(alpha-2-3-Sialosylparagloboside) 0.00028 M
  - alpha-2-3-Sialosylparagloboside + H2O => asialo-Sialosylparagloboside + N-Acetylneuraminate; rate law Michaelis-Menten; recombinant; pH 7, 37 °C; concentration(unknown compound) 0.0015 mg/ml, Vmax 0.0004853 mol s^-1 g^-1, Km(alpha-2-3-Sialosylparagloboside) 0.00028 M